(1R,2S,4S)-Neoiso-dihydrocarveol
KEGG compound C11410

Properties:
Formula: C10H18O
Exact mass: 154.1358
Mol weight: 154.25

Reactions:
(1R,2S,4S)-Neoiso-dihydrocarveol + NAD+ <=> (1R,4S)-Iso-dihydrocarvone + NADH + H+ (R06379, EC 1.1.1.296)

Pathways:
Limonene and pinene degradation (map00903)

Classification:
Lipids > PR  Prenol lipids > PR01 Isoprenoids > PR0102 C10 isoprenoids (monoterpenes) > PR010209 Menthane monoterpenoids

Cross-references:
PubChem: 13584
ChEBI: 153
J-GLOBAL: J86.001H
